Organism: Homo sapiens
Source: miRTarBase
Content: experimentally tested microRNA to target interactions; genes are those of the organism named

Repressed targets with strong evidence (4):
- BMI1 (BMI1 proto-oncogene, polycomb ring finger): Luciferase reporter assay, qRT-PCR, Western blot; PMID 27705931
- E2F3 (E2F transcription factor 3): Luciferase reporter assay, qRT-PCR, Western blot; PMID 27705931
- SNAI1 (snail family transcriptional repressor 1): Luciferase reporter assay, qRT-PCR, Western blot; PMID 27341528
- WNT3A (Wnt family member 3A): Luciferase reporter assay, qRT-PCR, Western blot; PMID 27341528

Weak evidence from HITS-CLIP, PMID 19536157 (7):
ACIN1 ASCL5 MVK NEUROD2 PIGO RPTN TOM1

Weak evidence from HITS-CLIP, PMID 21572407 (1):
- RAI1 (retinoic acid induced 1)

Weak evidence from HITS-CLIP, PMID 23313552 (1):
SLC39A1

Weak evidence from HITS-CLIP, PMID 23824327 (3):
PER1 STX4 DNMBP

Weak evidence from PAR-CLIP, PMID 20371350 (8):
CCDC71L, RBM23, NFIX, AP5Z1, RHOA, IL21R, NIBAN2, LBX1

Weak evidence from PAR-CLIP, PMID 21572407 (1):
MPRIP

Weak evidence from PAR-CLIP, PMID 22012620 (2):
ANKRD13C-DT PLEKHG5

Weak evidence from PAR-CLIP, PMID 22291592 (1):
- DPY19L1 (dpy-19 like C-mannosyltransferase 1)

Weak evidence from PAR-CLIP, PMID 23446348 (2):
BAG5, HNRNPA0

Weak evidence from PAR-CLIP, PMID 23592263 (24):
NLRP2, UBQLN4, HAAO, NKX2-2, WFIKKN2, EN1, BICDL1, EFHD2, KHSRP, RTN4RL2, CTDNEP1, INO80E, SKI, KDELR1, TFAP2B, DDI2, MYH11, GPR20, TOR4A, NKX6-2, SDK1, FAM43A, LIMS2, ZBTB46

Weak evidence from PAR-CLIP, PMID 26701625 (17):
NDRG1 RNF40 SHANK3 SMYD5 COLGALT1 SEPTIN9 BAP1 DOT1L SEMA6B EPHA2 CBX6 GRAMD1B AP2S1 ACVRL1 GIPC1 MAP2K3 STX1A

Weak evidence from PAR-CLIP, PMID 27292025 (1):
CARM1

microRNA: hsa-miR-128-1-5p
